17beta-estradiol 17-O-(beta-D-glucuronate)(out) + ATP + H2O = 17beta-estradiol 17-O-(beta-D-glucuronate)(in) + ADP + phosphate + H(+)
Rhea reaction RHEA:65968

Participants:
- 17beta-estradiol 17-O-(beta-D-glucuronate) [17β-estradiol 17-glucosiduronate] (outside): CHEBI:82961; formula C24H31O8, charge -1; SMILES C[C@]12CC[C@@H]3c4ccc(O)cc4CC[C@H]3[C@@H]1CC[C@@H]2O[C@@H]1O[C@H](C(=O)[O-])[C@@H](O)[C@H](O)[C@H]1O
- ATP [ATP(4−)]: CHEBI:30616; formula C10H12N5O13P3, charge -4; SMILES Nc1ncnc2c1ncn2[C@@H]1O[C@H](COP(=O)([O-])OP(=O)([O-])OP(=O)([O-])[O-])[C@@H](O)[C@H]1O
- H2O [water]: CHEBI:15377; formula H2O, charge 0; SMILES O
- 17beta-estradiol 17-O-(beta-D-glucuronate) [17β-estradiol 17-glucosiduronate] (inside): CHEBI:82961; formula C24H31O8, charge -1; SMILES C[C@]12CC[C@@H]3c4ccc(O)cc4CC[C@H]3[C@@H]1CC[C@@H]2O[C@@H]1O[C@H](C(=O)[O-])[C@@H](O)[C@H](O)[C@H]1O
- ADP [ADP(3−)]: CHEBI:456216; formula C10H12N5O10P2, charge -3; SMILES Nc1ncnc2c1ncn2[C@@H]1O[C@H](COP(=O)([O-])OP(=O)([O-])[O-])[C@@H](O)[C@H]1O
- phosphate [hydrogenphosphate]: CHEBI:43474; formula HO4P, charge -2; SMILES O=P([O-])([O-])O
- H(+) [hydron]: CHEBI:15378; formula H, charge 1; SMILES [H+]
Reaction SMILES (left to right): [H][C@@]12CCC3=C(C=CC(O)=C3)[C@@]1([H])CC[C@]1(C)[C@@H](O[C@@H]3O[C@H](C(=O)[O-])[C@@H](O)[C@H](O)[C@H]3O)CC[C@@]21[H].NC1=NC=NC2=C1N=CN2[C@@H]1O[C@H](COP(=O)([O-])OP(=O)([O-])OP(=O)([O-])[O-])[C@@H](O)[C@H]1O.[H]O[H]>>[H][C@@]12CCC3=C(C=CC(O)=C3)[C@@]1([H])CC[C@]1(C)[C@@H](O[C@@H]3O[C@H](C(=O)[O-])[C@@H](O)[C@H](O)[C@H]3O)CC[C@@]21[H].NC1=NC=NC2=C1N=CN2[C@@H]1O[C@H](COP(=O)([O-])OP(=O)([O-])[O-])[C@@H](O)[C@H]1O.O=P([O-])([O-])O.[H+]
Status: approved, transport across a membrane, chemically balanced.

Enzymes curated in Swiss-Prot (1 proteins, 1 organisms):
- Homo sapiens (Human): ABCA8, ABC-type organic anion transporter ABCA8 (O94911; physiological direction left-to-right; experimental; PMID:12379217)

Literature: PMID:12379217
